Pelota-HBS1L ribosome dissociation complex
Organism: Homo sapiens
Complex Portal accession: CPX-26579
Also called: PELO-HBS1 complex
Assembly: Heterodimer

Mediates dissociation of inactive 80S ribosomes associated in a non-translating, inactive pool, for example following stress-induced global shut-down of translation. Binds to the ribosomal A site. GTP hydrolysis, dissociation of HBS1L and accommodation of PELO in the ribosome, results in the binding of ABCE1 (P61221) followed by ATP-dependent subunit dissociation. Also plays a role in RNA quality control in No-Go decay (NGD) pathway, releasing ribosomes that are stalled at the 3'-end of mRNAs lacking a termination codon.

Properties: PELO recognizes and engages ribosomes stalled at the 3' ribosomal mRNA by destabilizing mRNA in the mRNA channel. The SKI complex (CPX-2736) facilitates mRNA extraction from stalled ribosomes by, following which, this complex enables ABCE1 recruitment and drive the disassembly of stalled ribosomes, and the subsequent degradation of damaged mRNAs as part of the NGD pathway.

Gene Ontology: ribosome binding (GO:0043022); GTPase activity (GO:0003924); rescue of stalled ribosome (GO:0072344); nuclear-transcribed mRNA catabolic process, no-go decay (GO:0070966); positive regulation of translational initiation (GO:0045948); ribosome disassembly (GO:0032790); Dom34-Hbs1 complex (GO:1990533)

Components:
1. GTP (CHEBI:15996)
2. PELO (Protein pelota homolog, UniProt Q9BRX2), 1 copy
3. HBS1L (HBS1-like protein, UniProt Q9Y450), 1 copy

EC: 3.6.5.-
Rhea reactions: RHEA:19669
Evidence: biological system reconstruction evidence based on orthology evidence used in manual assertion (ECO:0005544)
References: PMID 27543824, PMID 27863242, PMID 11909951